Organism: Actinobacillus pleuropneumoniae serotype 5b (strain L20)

Sub-pathway: malonyl-CoA from acetyl-CoA
Step 1 of 1: Acetyl-coenzyme A carboxylase carboxyl transferase subunit alpha, gene accA (APL_1486), UniProt A3N2D4, EC 2.1.3.15
  N(6)-carboxybiotinyl-L-lysyl-[protein] + acetyl-CoA = N(6)-biotinyl-L-lysyl-[protein] + malonyl-CoA [RHEA:54728]
  Location: Cytoplasm
  Evidence for the pathway: by sequence model
Step 1 of 1: Acetyl-coenzyme A carboxylase carboxyl transferase subunit beta, gene accD (APL_0631), UniProt A3MZZ7, EC 2.1.3.15
  N(6)-carboxybiotinyl-L-lysyl-[protein] + acetyl-CoA = N(6)-biotinyl-L-lysyl-[protein] + malonyl-CoA [RHEA:54728]
  Cofactors: Zn(2+)
  Location: Cytoplasm
  Function: Component of the acetyl coenzyme A carboxylase (ACC) complex. Biotin carboxylase (BC) catalyzes the carboxylation of biotin on its carrier protein (BCCP) and then the CO(2) group is transferred by the transcarboxylase to acetyl-CoA to form malonyl-CoA.
  Evidence for the pathway: by sequence model

Pathway: malonyl-CoA biosynthesis (lipid metabolism) in Actinobacillus pleuropneumoniae serotype 5b (strain L20).
